Biosynthesis of Livipeptin in Streptomyces lividans 1326

Organism: Streptomyces lividans 1326 (NCBI taxon 1200984)
Biosynthetic class: NRPS, Type V (thioesterases SLI0883 (Type II); release by reductive release (NRPS-like biosynthetic gene cluster (BGC) in Streptomyces lividans 66 that lacked a condensation (C) domain but included a tRNA-utilizing enzyme (tRUE) belonging to the leucyl/phenylalanyl (L/F) transferase family.) [doi:10.1093/jimb/kuad021])
Locus: CM001889.1, positions 891947-896528. Evidence linking the locus to the compound: Knock-out studies; Heterologous expression; Gene expression correlated with compound production
Annotation: completeness unknown, quality questionable.

Compounds
- Livipeptin: also called 2-acetamido-N-(5-guanidino-1-oxopentan-2-yl)-3-phenylpropanamide; C17H25N5O3, 347.4200 Da; class Aromatic amino acid/simple benzoic acid; SMILES CC(NC(C(NC(CCCNC(N)=N)C=O)=O)CC1=CC=CC=C1)=O; structure evidence: Mass spectrometry [doi:10.1093/jimb/kuad021]

Genes, in cluster order
- SLI0883 (SLI_0883, EOY45602.1; 988 aa, + strand): Adenylation and reductase domains containing protein. predicted role: biosynthetic; domain order AMP-binding - PCP - TD
- SLI0884 (SLI_0884, EOY45603.1; 260 aa, + strand): Leucyl/Phenylalanil-tRNA-Protein transferase. EC 2.3.2.6
- SLI0885 (SLI_0885, EOY45604.1; 260 aa, + strand): N-Acyl transferase

Operon: SLI0883, SLI0884, SLI0885

References: PMID 23709624, doi:10.1093/jimb/kuad021